OptFlux repository model AraGEM: Benzoate degradation via CoA ligation
Organism: Arabidopsis thaliana
11 reactions and 18 genes.

- 2 Acetyl-CoA ⇌ CoA_m + Acetoacetyl-CoA in the mitochondrion. acetyl-CoA C-acyltransferase, putative / 3-ketoacyl-CoA thiolase, putative (EC 2.3.1.9), encoded by ACAT2.
- 2 Acetyl-CoA ⇌ CoA + Acetoacetyl-CoA in the plastid. acetyl-CoA C-acyltransferase, putative / 3-ketoacyl-CoA thiolase, putative (EC 2.3.1.9), encoded by ACAT2.
- 2 Acetyl-CoA ⇌ CoA_x + Acetoacetyl-CoA in the peroxisome. acetyl-CoA C-acyltransferase, putative / 3-ketoacyl-CoA thiolase, putative (EC 2.3.1.9), encoded by ACAT2.
- 2,6-Dihydroxycyclohexane-1-carboxyl-CoA + Acceptor → 6-Oxo-2-hydroxycyclohexane-1-carboxyl-CoA + Reduced acceptor in the cytosol. ketose-bisphosphate aldolase class-II family protein (EC 1.1.-.-), encoded by AT1G18270 or AT3G03330 or IBR1.
- 6-Oxo-2-hydroxycyclohexane-1-carboxyl-CoA + H2O_c → 3-Hydroxypimeloyl-CoA in the cytosol. acyl-CoA thioesterase family protein (EC 3.1.2.-), encoded by FATB or FaTA or AT4G00520.
- Benzonitrile + 2 H2O_c → Benzoate + NH3_c in the cytosol. nitrilase 2 (NIT2) (EC 3.5.5.1), encoded by NIT2 or NIT3 or NIT4.
- Crotonoyl-CoA + H2O_c → 3-Hydroxybutanoyl-CoA in the cytosol. enoyl-CoA hydratase/isomerase family protein (EC 4.2.1.17), encoded by MFP2 or ECHIA or AT4G16800 or AIM1.
- Phenol + Alkylphosphonate → Phenolic phosphate + Alkane in the cytosol. protein kinase (ADK1) (EC 2.7.9.-), no gene assigned.
- 2 Acetyl-CoA ⇌ CoA_c + Acetoacetyl-CoA in the cytosol. acetyl-CoA C-acyltransferase, putative / 3-ketoacyl-CoA thiolase, putative (EC 2.3.1.16, 2.3.1.9), encoded by PKT4 or PKT3 or ACAT2 or KAT5.
- 3-Oxopimeloyl-CoA + CoA_c → Glutaryl-CoA + Acetyl-CoA in the cytosol. branched chain alpha-keto acid dehydrogenase E2 subunit (din3) (EC 2.3.1.-), encoded by CTF7.
- Glutaryl-CoA + Acceptor → Glutaconyl-1-CoA + Reduced acceptor in the cytosol. short-chain acyl-CoA oxidase (EC 1.3.99.7), no gene assigned.

Genes: PKT4, PKT3, ACAT2, KAT5, AT1G18270, AT3G03330, IBR1, CTF7, NIT2, NIT3, NIT4, FATB, FaTA, AT4G00520, MFP2, ECHIA, AT4G16800, AIM1